EC 1.11.1.10: chloride peroxidase

Other names: chloroperoxidase; CPO; vanadium haloperoxidase
Class: Oxidoreductases (EC 1.-.-.-) > Acting on a peroxide as acceptor (EC 1.11.-.-) > Peroxidases (EC 1.11.1.-)
Reaction catalysed:
- RH + Cl(-) + H2O2 = RCl + 2 H2O
Comments:
- Brings about the chlorination of a range of organic molecules, forming stable C-Cl bonds.
- Also oxidizes bromide and iodide.
- Enzymes of this type are either heme-thiolate proteins, or contain vanadate.
- A secreted enzyme produced by the ascomycetous fungus Caldariomyces fumago (Leptoxyphium fumago) is an example of the heme-thiolate type.
- It catalyzes the production of hypochlorous acid by transferring one oxygen atom from H2O2 to chloride.
- At a separate site it catalyzes the chlorination of activated aliphatic and aromatic substrates, via HClO and derived chlorine species.
- In the absence of halides, it shows peroxidase (e.g. phenol oxidation) and peroxygenase activities.
- The latter inserts oxygen from H2O2 into, for example, styrene (side chain epoxidation) and toluene (benzylic hydroxylation), however, these activities are less pronounced than its activity with halides.
- Has little activity with non-activated substrates such as aromatic rings, ethers or saturated alkanes.
- The chlorinating peroxidase produced by ascomycetous fungi (e.g. Curvularia inaequalis) is an example of a vanadium chloroperoxidase, and is related to bromide peroxidase (EC 1.11.1.18).
- It contains vanadate and oxidizes chloride, bromide and iodide into hypohalous acids.
- In the absence of halides, it peroxygenates organic sulfides and oxidizes ABTS [2,2'-azinobis(3-ethylbenzthiazoline-6-sulfonic acid)] but no phenols.
Cofactors recorded on its proteins: vanadate (1), heme b (1), Mn(2+) (1)

Swiss-Prot proteins (2 in 2 organisms):
- Curvularia inaequalis (Helminthosporium inaequale): CPO (P49053)
- Leptoxyphium fumago (Caldariomyces fumago): CPO (P04963)
